Pathway figure: Several common strategies have been developed to target Ras proteins in order to block the Ras/MAPK signaling pathway
Paper: Recent Advances in Peptide Inhibitors Targeting Wild-Type Ras Protein Interactions in Cancer Therapy. Weirong Qin, et al. Int J Mol Sci. 2025 Feb;26(4). PMC11855556, F1
Candidate Homo sapiens genes, from OCR of the figure and alias matching: KRAS, HRAS, NRAS, ANGPT1, ANGPT2, ANGPT4, AREG, BDNF, CSF1, EFNA1, EFNA2, EFNA3, EFNA4, EFNA5, EGF, EREG, FGF1, FGF10, FGF16, FGF17, FGF18, FGF19, FGF2, FGF20, FGF21, FGF22, FGF23, FGF3, FGF4, FGF5, FGF6, FGF7, FGF8, FGF9, FLT3LG, HGF, IGF1, IGF2, INS, KITLG, NGF, NTF3, NTF4, PDGFA, PDGFB, PDGFC, PDGFD, PGF, TGFA, VEGFA, VEGFB, VEGFC, VEGFD, MTG1, ZHX2, ARAF, BRAF, RAF1, GRB2, XYLT2, SOS1, SOS2, MAP2K7, MAP2K1, MAP2K2, MAPK1, MAPK3, MAPK11, MAPK12, MAPK13, MAPK14, MAPK8, MAPK9, MAPK10, EIF2AK3

Caption: Several common strategies have been developed to target Ras proteins in order to block the Ras/MAPK signaling pathway. Solid black arrows indicate direct activation, dotted blue lines represent kinase cascades, red arrows with bars denote inhibitory actions targeting specific interactions, and the blue arrow shows the translocation of an activated protein to the nucleus to regulate gene transcription. These strategies include the inhibition of the Ras-SOS interaction, prevention of Ras membrane localization, disruption of the RAS-GTP interaction, and inhibition of the Ras-Raf interaction
